Curated chemical-gene interactions, Comparative Toxicogenomics Database
Organism: Homo sapiens

The compound results in increased secretion of protein:
- CXCL8, TNF (PMID 20848085)

Interactions in context:
- U 0126 inhibits the reaction [the compound results in increased secretion of CXCL8 protein] (PMID 20848085)
- the compound inhibits the reaction [GSTP1 protein results in increased metabolism of 1-chloro-2,4-dinitrobenzene-glutathione conjugate] (PMID 23769903)
- the compound inhibits the reaction [pregna-4,17-diene-3,16-dione results in decreased activity of NR1H4 protein] (PMID 25257666)
- U 0126 inhibits the reaction [the compound results in increased secretion of TNF protein] (PMID 20848085)

Effects on cell and tissue processes:
- the compound results in decreased cell population proliferation, in Skin, Cell Line, Tumor (PMID 18667591)

Compound: oxibendazole (MeSH C011321)
